MNXR158622: Medium-Chain Acyl Coenzyme A Dehydrogenase

Reaction: FADH2 (MNXM1105762) + 2 H(+) (MNXM1) + (2E)-henicosenoyl-CoA(4-) (MNXM744514) = FAD (MNXM1364149) + Heneicosanoyl Coenzyme A (MNXM744581)
Mass and charge balanced.

The same reaction in each source database:
- BiGG HMR_3170 (Medium-Chain Acyl Coenzyme A Dehydrogenase): Flavin adenine dinucleotide reduced + (2E)-Heneicosenoyl Coenzyme A = Flavin adenine dinucleotide oxidized + Heneicosanoyl Coenzyme A
- VMH HMR_3170: Flavin adenine dinucleotide oxidized + Heneicosanoyl Coenzyme A => Flavin adenine dinucleotide reduced + (2E)-Heneicosenoyl Coenzyme A
